Complex: SAV1-STK3 complex
Species: Homo sapiens
Database: CORUM
Description: The effect of Mst2 on Sav phosphorylation and stability was almost always greater than that of Mst1, suggesting that Sav is a preferred partner-substrate of Mst2 compared to Mst1. Sav is phosphorylated by Mst and the phosphorylation is likely to be direct.
Synonyms: MST2-SAV1 complex
Functions: cilium assembly
Cell line: 293T cells
Purification: anti tag coimmunoprecipitation
Reference: PMID 16930133

Subunits (2):
- SAV1 (salvador family WW domain containing protein 1): Protein salvador homolog 1
- STK3 (serine/threonine kinase 3): Serine/threonine-protein kinase 3
